COX10 mutation
KEGG variant 1352v1, Homo sapiens
Type: 
Gene: COX10  cytochrome c oxidase assembly factor heme A:farnesyltransferase COX10

Variations:
* mutations; OmimVar: 602125

Networks:
* Thermogenesis (nt06529)

Diseases:
* Cytochrome c oxidase (COX) deficiency (H01368)

References:
* Valnot I et al. A mutation in the human heme A:farnesyltransferase gene (COX10 ) causes cytochrome c oxidase deficiency. Hum Mol Genet 9:1245-9 (2000) PMID:10767350
